T_cell_activation
Type: phenotype
Organism: Homo sapiens
Identifier: SIGNOR-PH73

Targets:
1. T_cell_activation (phenotype) up-regulates ARDS (phenotype) (indirect). PMID 32446778
2. T_cell_activation (phenotype) up-regulates the quantity of IFNG (indirect). PMID 32454942, PMID 10653850
3. T_cell_activation (phenotype) up-regulates the quantity of IL17A (indirect). PMID 32454942